Reaction: D-mannonate (CHEBI:17767) => 2-dehydro-3-deoxy-D-gluconate (CHEBI:57990) + water (CHEBI:15377)

Mechanism proposal 1 (rating 3 of 3): Tyr159, hydrogen-bonded to Arg147, is positioned to function as the base that abstracts the proton alpha to the carboxylate group (C2) to generate the stabilised enediolate intermediate. The vinylogous syn-elimination of the 3-OH followed by ketonisation with retention of configuration to generate the 2-keto-3-deoxy-D-gluconate product may be catalysed by Tyr159 and/or His212 (shown as His212 here).
Step 1. Tyr159 abstracts the proton alpha from the carboxylate group.
Step 2. The intermediate collapses, eliminating a water molecule with concomitant deprotonation of His212.
Step 3. His212 abstracts a proton from the hydroxyl coordinated to the Mg(II) ion in an assisted keto-enol tautomerisation. Tyr159 donates a proton to the intermediate.
Chemical components: overall product formed, proton transfer, assisted keto-enol tautomerisation, overall reactant used, native state of enzyme regenerated
References: (PMID:17944491); (PMID:19617363)

Catalytic residues:
- Arg147 (Arg147 in PDB 2qjj chain A, CATH 3.20.20.120): modifies pKa
- Tyr159 (Tyr159 in PDB 2qjj chain A, CATH 3.20.20.120): proton acceptor, proton donor
- Asp210 (Asp210 in PDB 2qjj chain A, CATH 3.20.20.120): metal ligand
- His212 (His212 in PDB 2qjj chain A, CATH 3.20.20.120): proton acceptor, proton donor
- Glu236 (Glu236 in PDB 2qjj chain A, CATH 3.20.20.120): metal ligand
- Glu262 (Glu262 in PDB 2qjj chain A, CATH 3.20.20.120): metal ligand
- Arg283 (Arg283 in PDB 2qjj chain A, CATH 3.20.20.120): electrostatic stabiliser
- Glu339 (Glu339 in PDB 2qjj chain A, CATH 3.20.20.120): electrostatic stabiliser
- Trp402 (Trp402 in PDB 2qjj chain A, CATH 3.30.390.10): modifies pKa

The enzyme is mannonate dehydratase (EC 4.2.1.8), M-CSA entry 960. Reference protein: manD (A4XF23) of Novosphingobium aromaticivorans (strain ATCC 700278 / DSM 12444 / CCUG 56034 / CIP 105152 / NBRC 16084 / F199).
Characterised enzymes in the mannonate dehydratase family (manD) catalyse the dehydration of mannonate to 2-dehydro-3-deoxy-D-gluconate, as part of the catabolism of D-glucuronate. Generally, genomes that encode a member of the mannonate dehydratase family do not have a UxuA (iron(II)-dependent mannoate dehydratase) homologue. Though UxuA also has the TIM barrel fold, it is not a member of the enolase superfamily. Thus, the enolase superfamily mannonate dehydratase family and the UxuAs are an example of convergent evolution of function.
